nafenopin-coenzyme A
Homo sapiens, Comparative Toxicogenomics Database, MeSH C051515

Interactions in context:
- nafenopin-coenzyme A binds to and results in decreased activity of GSTA1 protein (PMID 10542059)
